Pathway figure: Conceptual organization of key components of the fragments of life library, with example fragments
Paper: Discovery of Leukotriene A4 Hydrolase Inhibitors Using Metabolomics Biased Fragment Crystallography. Douglas R. Davies, et al. J Med Chem. 2009 Aug 13;52(15):4694-4715. PMC2722745, Figure 1

Caption: Conceptual organization of key components of the fragments of life library, with example fragments. The current FOL library (1329 molecules) contains chemically tractable natural small molecule metabolites such as bestatin 1 (FOL-Nat), metabolite-like compounds and their bioisosteres (FOL-NatD), and protein architecture mimetics (FOL-Biaryl). Any natural molecule with MW < 350 Da that exists as a substrate, natural product, or allosteric regulator of any metabolic pathway in any cell type is a potential candidate FOL-Nat fragment. Example fragments 11 and 13 that contain the privileged scaffold indole() from the serotonin and auxin biosynthetic pathways are shown. FOL-NatD fragments are defined as heteroatom containing derivatives, analogues, or fragments of any FOL-Nat molecule. FOL-Biaryl fragments were selected from a variety of biaryl compounds that are potential mimics of protein α, β, or γ turns.− At the right-hand side of the figure, compound 10 can be seen superimposed on a β-turn of a protein structure (residues Ala20-Ala21-Asp22-Ser23 of PDB ID 1RTP). An additional FOL-Biaryl component is also shown, superimposed on an α-turn (residues Ser65-Ile66-Leu67-Lys68 of PDB ID 1RTP).
